Text mining of the figure suggests these Homo sapiens genes: FGFR3, SIRT6, SIRT3, SLC2A1, HK1, PGAM1, LDHA, SLC16A3, EGFR, MTOR, MT-TA, MARS1, YARS1

Caption: CTPPPPD against NSCLC in central carbon metabolism in cancer and aminoacyl-tRNA biosynthesis pathway
Paper: Integration of Transcriptomics and Metabolomics Reveals the Antitumor Mechanism of Protopanaxadiol Triphenylphosphate Derivative in Non-Small-Cell Lung Cancer. Liu Han, et al. Molecules. 2024 Sep;29(17). PMC11396780, F9
Pathway figure: Integration of Transcriptomics and Metabolomics Reveals the Antitumor Mechanism of Protopanaxadiol Triphenylphosphate Derivative in Non-Small-Cell Lung Cancer
